Candidate Homo sapiens genes, from OCR of the figure and alias matching: FOXP3, EPAS1, HIF1A, IL2, ICOS, MBTPS1, CTLA4, RPTOR, MTOR, HIF3A

Caption: In Tregs, mTOR activity is modulated by many upstream inputs from surface receptors (including TCR, CD28, IL-2R, leptin receptor, and S1PR1). Loss of mTORC1 function in Tregs leads to a dramatic reduction in lipid biosynthesis via the mevalonate pathway, which is required for Treg-suppressive activity. mTOR can also regulate Treg biology by controlling glycolysis and HIF-1α function. A summary of such regulation is described in this figure, with blue arrows indicating positive regulation and blue, flat-ended lines depicting negative regulation.
Paper: mTOR and metabolic regulation of conventional and regulatory T cells. Chaohong Liu, et al. J Leukoc Biol. 2015 May;97(5):837-847. PMC4398256, Figure 3
Pathway figure: Role of mTOR in Treg differentiation and function
